Sh2b1 (MGI:MGI:1201407)
Organism: Mus musculus
Type: Gene Ontology causal activity model

Annotated activities:
- Sh2b1 acts causally upstream of or within positive regulation of SMAD protein signal transduction [PMID 28334068]
- Sh2b1 acts causally upstream of or within lamellipodium assembly [PMID 11786545]
- Sh2b1 acts causally upstream of or within cell motility [PMID 11786545]
Other statements:
- Sh2b1 (located in ruffle) [PMID 11786545]